# TyrR regulon

Organism: Actinobacillus pleuropneumoniae serovar 7 str. AP76
Source: RegPrecise 3
Regulator type: Transcription factor
Regulation mode: activator (repressor)
Size: 5 genes in 3 operons
Method: comparative genomics reconstruction; positions are relative to the first gene's start codon

Regulated operons:
Operon tyrP-tyrP
  Site: GTGTAATAATATGTTTACAG at -97 (score 5.9)
  tyrP (APP7_0642): Tyrosine-specific transport protein
  tyrP (APP7_0643): Tyrosine-specific transport protein
Operon aroF-tyrA
  Site: CTGTATTTAAAATTTTACAG at -34 (score 5.4)
  aroF (APP7_0187): 2-keto-3-deoxy-D-arabino-heptulosonate-7-phosphate synthase (EC 2.5.1.54)
  tyrA (APP7_0186): Chorismate mutase I (EC 5.4.99.5) / Cyclohexadienyl dehydrogenase (EC 1.3.1.12)(EC 1.3.1.43)
Operon tyrR
  Site: ATGTAAACAAAAGTTTCCAA at -80 (score 6.1)
  tyrR (APP7_0857): Transcriptional regulator of aromatic amino acid biosynthesis

Biological process: Aromatic amino acid metabolism
Effector: Tyrosine; Phenylalanine
Regulator family: TyrR
Regulator locus tag: APP7_0857
Regulog: TyrR - Pasteurellales
